Pathway figure: Possible Nucleic acid sensors participation in HBV pattern sensing in the life cycle of HBV
Paper: Nucleic Acid Sensors Involved in the Recognition of HBV in the Liver–Specific in vivo Transfection Mouse Models—Pattern Recognition Receptors and Sensors for HBV. Chean Ring Leong, et al. Med Sci (Basel). 2015 Jun;3(2):16-24. PMC5635761, F1
Possible Homo sapiens genes, matched automatically to the figure's text: CGAS, MAVS, DDX41, IFI16, AIM2, MYD88, IRF3, IRF7, TLR9, TLR8, TLR7, TLR3

Caption: Possible Nucleic acid sensors participation in HBV pattern sensing in the life cycle of HBV. Various forms of nucleic acid are generated during the life cycle of HBV including the single stranded RNAs, double-stranded rc DNA/ccc DNA, or the double stranded RNAs. The cytosolic DNA receptors including cGAS, DDX41, IFI16, AIM2 and DAI may recognize the cytosolic DNA and activate the ER bound STING-TBK1-IRF3 axis to induce type I IFN production. While the RIG-I-like receptors (RLRs) including RIG-I and MDA5 activate the TBK1-IRF3 axis via mitochondria bound MAVS as adaptor protein upon the binding to cytosolic RNA. The four Toll-like receptor (TLR) family members: TLR3, TLR7/8 and TLR9 are located in the endosome, where they detect double stranded RNA, single-stranded RNA or non-methylated CpG DNA, respectively, leading to activation of TICAM-1 and MyD88 dependent pathways and the up-regulation of type I IFN. The HBV viral proteins seem to block the activation of the cytosolic RNA-sensing pathway as well as the cytosolic DNA-sensing pathways. Studies show that the HBV DNA could activate the ER bound STING and TBK1 in the hepatocytes and cytosolic RNA-sensing is dispensable in limiting the HBV propagation in the mice receiving liver specific in vivo transfection of the replicative HBV genome [,].
